Text mining of the figure suggests these Homo sapiens genes: PTEN, PDK1, ILK, MTOR, RICTOR, RHEB, TSC1, TSC2, IRS1

Caption: PI3K/AKT/mTOR signaling pathways. PI3K is activated by growth factor stimulation through RTK. The regulatory subunit of PI3K, p85, binds directly to phosphotyrosine residues on RTK and/or adaptors, such as the IRS-1. This binding relieves the intermolecular inhibition of the p110 catalytic subunit of PI3K by p85 and allows it to move toward PI3K to the plasma membrane where its substrate, PIP2, resides. The catalytic subunit can also be activated by activated RAS, which binds directly to p110, and by G protein-coupled receptors. PI3K phosphorylates PIP2 to produce PIP3. In addition, the tumor suppressor PTEN dephosphorylates PIP3 to PIP2, thereby regulating PI3K-dependent signaling in a negative manner. Following PIP3 formation, PDK1 and AKT bind to PIP3 through its pleckstrin homology domains into close proximity at the cell plasma membrane. PDK1 activates AKT by phosphorylating AKT at threonine 308. After phosphorylation, AKT is fully activated by the subsequent phosphorylation at serine 473 by several protein kinases such as PDK1, the complex mTORC2, or AKT itself. AKT phosphorylates TSC2, thereby inhibiting the GTPase activity of the TSC1-TSC2 dimer, and the GTP-binding protein RHEB remains in its active GTP-bound state, causing a rise in mTORC1. In the mTORC1 complex, mTOR phosphorylates p70S6K and 4E-BP1, leading to an increase in the translation and synthesis of cell cycle-regulating and ribosomal proteins. Activated p70S6K also participates in a negative feedback loop, reducing the activation of the PI3K pathway through the phosphorylation and subsequent inhibition of ISR-1. 4E-BP1: eIF4E-binding protein; AMPK: AMP-activated kinase; AKT: Protein kinase B; IRS-1: Insulin-like growth factor-1; p70S6K: 70 kDa ribosomal protein S6 kinase; PDK1: Phosphoinositide-dependent kinase 1; PI3K: Phosphatidylinositol 3-kinase; PIP2: Phosphatidylinositol 4,5-bisphosphate; PIP3: Phosphatidylinositol 3,4,5-trisphosphate; PTEN: Phosphatase and tensin homolog; mTOR: Mechanistic target of rapamycin; RAPTOR: Regulatory-associated protein of mTOR; REDD1: Factor protein regulated in the development of DBA damage response 1; RHEB: RAS homolog enriched in brain; RICTOR: Rapamycin-insensitive companion of mTOR; RTK: Receptor tyrosine kinase; TSC1-TSC2: Tuberous sclerosis protein 1 and 2.
Paper: Immunosuppressive potency of mechanistic target of rapamycin inhibitors in solid-organ transplantation. Alberto Baroja-Mazo, et al. World J Transplant. 2016 Mar 24;6(1):183-192. PMC4801794, Figure 2
Pathway figure: PI3K/AKT/mTOR signaling pathways
